brain development enabled by ints11 Drer
GO-CAM causal activity model. Organism: Danio rerio.

Activities:
1. activity of ints11 [mutant phenotype: PMID 42116163]
   is causally upstream of or within snRNA processing [mutant phenotype: PMID 42116163]
2. activity of ints11 [mutant phenotype: PMID 42116163]
   is causally upstream of or within brain development [mutant phenotype: PMID 42116163]

Gene products: ints11